desertorin C biosynthetic gene cluster (FunBGCs FBGC00241)

Organism: Aspergillus desertorum CBS 653.73
Core enzymes: NR-PKS

Genes, in cluster order
- desC (EMD_0001; ALG03236.1): cytochrome P450 monooxygenase DesC
- desS (EMD_0002; ALG03237.1): polyketide synthase DesS
- desB (EMD_0003; ALG03238.1): methyltransferase DesB

References: PMID 26389790, doi:10.1021/jacs.5b06776